MFS transporter, OCT family, solute carrier family 22 (organic anion transporter), member 20
KEGG ortholog K08216
Symbol: SLC22A20

## Functional classification
  KEGG Orthology (KO) > Brite Hierarchies > Protein families: signaling and cellular processes > Transporters
  Transporters > Solute carrier family (SLC) > SLC22: Organic cation/anion/zwitterion transporter
  Transporters > Major facilitator superfamily (MFS) > Organic acid transporters > Organic cation transporter (OCT) family

## Genes in model organisms
  Mus musculus (house mouse): Slc22a20
  Rattus norvegicus (rat): Slc22a20
  Danio rerio (zebrafish): oatx

## Cross-references
  GO: 0008514
  TC: 2.A.1.19.16

## References
  Kaler G et al. Olfactory mucosa-expressed organic anion transporter, Oat6, manifests high affinity interactions with odorant organic anions. Biochem Biophys Res Commun 351:872-6 (2006) doi:10.1016/j.bbrc.2006.10.136
